Reaction: S-Adenosyl-L-methionine + Protein C-terminal S-farnesyl-L-cysteine <-> S-Adenosyl-L-homocysteine + Protein C-terminal S-farnesyl-L-cysteine methyl ester (SABIO-RK)